EC 4.2.3.221: macrophomene synthase

Class: Lyases (EC 4.-.-.-) > Carbon-oxygen lyases (EC 4.2.-.-) > Acting on phosphates (EC 4.2.3.-)
Reaction catalysed:
- all-trans-hexaprenyl diphosphate = macrophomene + diphosphate
Rhea reactions: all-trans-hexaprenyl diphosphate = macrophomene + diphosphate (RHEA:77967)
Comments:
- Isolated from Macrophomina phaseolina, a pathogenic fungus that causes damping off, seedling blight, collar rot, stem rot, charcoal rot, basal stem rot, and root rot on many plant species.
- The 22-membered ring in macrophomene represents the largest macrocycle discovered in terpenes so far.
Cofactors recorded on its proteins: Mg(2+) (1)

Swiss-Prot proteins (1 in 1 organisms):
- Macrophomina phaseolina (strain MS6) (Charcoal rot fungus): MPH_02178 (K2SUY0)
